# ymxH

Organism: Bacillus subtilis 168
Source: DBTBS 4.1

Genes
Genes Synonyms Direction Genome position Function COG ID
ymxH
+ 1743924..1744181 COG1873S

Operon evidence: Genome analysis
Reference: Chen NY, et al. (1993)

Promoters

No Data

Terminator

Terminator sequence Absolute position Position from stop codon Free energy [kcal/mol] Downstream of
TGAAACATCGGCTGCCGGAGCCGATGTTTTTTTATATGGAA
     >>>>>>>>     <<<<<<<<
1744228..1744248
47..67
-15.0
ymxH
